Organism: Saccharomyces cerevisiae S288C
EC: 2.3.1.31

## Reactions catalysed
L-Homoserine + Acetyl-CoA => Coenzyme A + Acetylhomoserine

Enzyme or complex: homoserine O-trans-acetylase (MET2, UniProt P08465)